Pathway: protein ubiquitination
Organism: Xenopus tropicalis (Western clawed frog) (Silurana tropicalis) (part 2 of 2)

Class: Protein modification

Member: Mediator of RNA polymerase II transcription subunit 8, gene med8, UniProt Q08BU1
  Location: Nucleus
  Function: Component of the Mediator complex, a coactivator involved in the regulated transcription of nearly all RNA polymerase II-dependent genes. Mediator functions as a bridge to convey information from gene-specific regulatory proteins to the basal RNA polymerase II transcription machinery. Mediator is recruited to promoters by direct interactions with regulatory proteins and serves as a scaffold for the assembly of a functional pre-initiation complex with RNA polymerase II and the general transcription factors. May play a role as a target recruitment subunit in E3 ubiquitin-protein ligase complexes and thus in ubiquitination and subsequent proteasomal degradation of target proteins (By similarity).
Member: E3 ubiquitin-protein ligase makorin-2, gene mkrn2, UniProt Q6GLD9, EC 2.3.2.27
  S-ubiquitinyl-[E2 ubiquitin-conjugating enzyme]-L-cysteine + [acceptor protein]-L-lysine = [E2 ubiquitin-conjugating enzyme]-L-cysteine + N(6)-ubiquitinyl-[acceptor protein]-L-lysine.
  Location: Cytoplasm. Nucleus
Member: E3 ubiquitin-protein ligase PPP1R11, gene ppp1r11, UniProt Q6GLB0, EC 2.3.2.27
  S-ubiquitinyl-[E2 ubiquitin-conjugating enzyme]-L-cysteine + [acceptor protein]-L-lysine = [E2 ubiquitin-conjugating enzyme]-L-cysteine + N(6)-ubiquitinyl-[acceptor protein]-L-lysine.
  Function: Atypical E3 ubiquitin-protein ligase which ubiquitinates TLR2 at 'Lys-754' leading to its degradation by the proteasome. Inhibitor of protein phosphatase 1.
Member: E3 ubiquitin-protein ligase arkadia, gene rnf111, UniProt Q0V9R0, EC 2.3.2.27
  S-ubiquitinyl-[E2 ubiquitin-conjugating enzyme]-L-cysteine + [acceptor protein]-L-lysine = [E2 ubiquitin-conjugating enzyme]-L-cysteine + N(6)-ubiquitinyl-[acceptor protein]-L-lysine.
  Regulation: Binds free ubiquitin non-covalently via its RING-type zinc finger. Ubiquitin-binding leads to enhance the E3 ubiquitin-protein ligase activity by stabilizing the ubiquitin-conjugating enzyme E2 (donor ubiquitin) in the 'closed' conformation and activating ubiquitin transfer.
  Location: Nucleus. Cytoplasm. Nucleus, PML body
  Function: E3 ubiquitin-protein ligase required for mesoderm patterning during embryonic development (By similarity). Acts as an enhancer of the transcriptional responses of the smad2/smad3 effectors, which are activated downstream of BMP. Acts by mediating ubiquitination and degradation of SMAD inhibitors such as smad7, inducing their proteasomal degradation and thereby enhancing the transcriptional activity of TGF-beta and BMP. Specifically binds polysumoylated chains via SUMO interaction motifs (SIMs) and mediates ubiquitination of sumoylated substrates (By similarity). The regulation of the BMP-SMAD signaling is however independent of sumoylation and is not dependent of SUMO interaction motifs (SIMs) (By similarity).
  Evidence for the pathway: by similarity
Member: E3 ubiquitin-protein ligase RNF12, gene rnf12, UniProt Q07G42, EC 2.3.2.27
  S-ubiquitinyl-[E2 ubiquitin-conjugating enzyme]-L-cysteine + [acceptor protein]-L-lysine = [E2 ubiquitin-conjugating enzyme]-L-cysteine + N(6)-ubiquitinyl-[acceptor protein]-L-lysine.
  Location: Nucleus
  Function: Acts as an E3 ubiquitin-protein ligase specific for ldb1, mediating ubiquitination and proteasome-dependent degradation of excess ldb1 in a RING-dependent manner. Does not degrade ldb1 bound to lhx1/lim1, nor lim1 itself and thus contributes to the establishment of proper ldb1-lhx1/lim1 stoichiometry and the formation of a ldb1-lhx1/lim1 complex. Interferes with Spemann organizer function and suppresses secondary axis formation induced by ldb1 and lhx1/lim1.
Member: E3 ubiquitin ligase Rnf121, gene rnf121, UniProt Q6P360, EC 2.3.2.27
  S-ubiquitinyl-[E2 ubiquitin-conjugating enzyme]-L-cysteine + [acceptor protein]-L-lysine = [E2 ubiquitin-conjugating enzyme]-L-cysteine + N(6)-ubiquitinyl-[acceptor protein]-L-lysine.
  Location: Endoplasmic reticulum membrane; Multi-pass membrane protein
  Function: E3 ubiquitin ligase which accepts ubiquitin and transfers it to substrates thereby promoting their degradation by the endoplasmic reticulum-associated degradation (ERAD) pathway which is a pathway involved in ubiquitin-dependent degradation of misfolded endoplasmic reticulum proteins (By similarity). May regulate the unfolded protein response to reduce endoplasmic reticulum stress (By similarity).
  Evidence for the pathway: by similarity
Member: E3 ubiquitin-protein ligase RNF126, gene rnf126, UniProt Q6DIP3, EC 2.3.2.27
  S-ubiquitinyl-[E2 ubiquitin-conjugating enzyme]-L-cysteine + [acceptor protein]-L-lysine = [E2 ubiquitin-conjugating enzyme]-L-cysteine + N(6)-ubiquitinyl-[acceptor protein]-L-lysine.
  Location: Cytoplasm. Nucleus
  Function: E3 ubiquitin-protein ligase that mediates ubiquitination oF target proteins. Depending on the associated E2 ligase, mediates 'Lys-27'-, 'Lys-29'-, 'Lys-48'- and/or 'Lys-63'-linked polyubiquitination of substrates. Part of a BAG6-dependent quality control process ensuring that proteins of the secretory pathway that are mislocalized to the cytosol are degraded by the proteasome. Probably acts by providing the ubiquitin ligase activity associated with the BAG6 complex and be responsible for ubiquitination of the hydrophobic mislocalized proteins and their targeting to the proteasome.
  Evidence for the pathway: by similarity
Member: Probable E3 ubiquitin-protein ligase RNF144A, gene rnf144a, UniProt A4IIY1, EC 2.3.2.31
  [E2 ubiquitin-conjugating enzyme]-S-ubiquitinyl-L-cysteine + [acceptor protein]-L-lysine = [E2 ubiquitin-conjugating enzyme]-L-cysteine + [acceptor protein]-N(6)-ubiquitinyl-L-lysine.
  Location: Membrane; Single-pass membrane protein
  Function: E3 ubiquitin-protein ligase which accepts ubiquitin from E2 ubiquitin-conjugating enzymes ube2l3 and ube2l6 in the form of a thioester and then directly transfers the ubiquitin to targeted substrates.
Member: E3 ubiquitin-protein ligase rnf146, gene rnf146, UniProt Q66JE4, EC 2.3.2.27
  S-ubiquitinyl-[E2 ubiquitin-conjugating enzyme]-L-cysteine + [acceptor protein]-L-lysine = [E2 ubiquitin-conjugating enzyme]-L-cysteine + N(6)-ubiquitinyl-[acceptor protein]-L-lysine.
  Regulation: The RING-type domain is predominantly in an inactive state. Poly-ADP-ribose-binding triggers the allosteric switch to the RING-active state, promoting E3 ubiquitin-protein ligase activity.
  Location: Cytoplasm, cytosol. Nucleus
  Evidence for the pathway: by similarity
Member: E3 ubiquitin-protein ligase rnf168, gene rnf168, UniProt B0BLU1, EC 2.3.2.27
  S-ubiquitinyl-[E2 ubiquitin-conjugating enzyme]-L-cysteine + [acceptor protein]-L-lysine = [E2 ubiquitin-conjugating enzyme]-L-cysteine + N(6)-ubiquitinyl-[acceptor protein]-L-lysine.
  Location: Nucleus
  Function: E3 ubiquitin-protein ligase required for accumulation of repair proteins to sites of DNA damage. Acts with ube2n/ubc13 to amplify the rnf8-dependent histone ubiquitination. Recruited to sites of DNA damage at double-strand breaks (DSBs) by binding to ubiquitinated histone H2A and ubiquitinates histone H2A and H2AX, leading to amplify the rnf8-dependent H2A ubiquitination and promoting the formation of 'Lys-63'-linked ubiquitin conjugates. This leads to concentrate ubiquitinated histones H2A and H2AX at DNA lesions to the threshold required for recruitment of tp53bp1 and brca1. Catalyzes monoubiquitination of 'Lys-13' and 'Lys-15' of nucleosomal histone H2A (H2AK13Ub and H2AK15Ub, respectively).
  Evidence for the pathway: by sequence model
Member: E3 ubiquitin-protein ligase RNF170, gene rnf170, UniProt Q28DS3, EC 2.3.2.27
  S-ubiquitinyl-[E2 ubiquitin-conjugating enzyme]-L-cysteine + [acceptor protein]-L-lysine = [E2 ubiquitin-conjugating enzyme]-L-cysteine + N(6)-ubiquitinyl-[acceptor protein]-L-lysine.
  Location: Endoplasmic reticulum membrane; Multi-pass membrane protein
Member: E3 ubiquitin-protein ligase RNF181, gene rnf181, UniProt Q5M974, EC 2.3.2.27
  S-ubiquitinyl-[E2 ubiquitin-conjugating enzyme]-L-cysteine + [acceptor protein]-L-lysine = [E2 ubiquitin-conjugating enzyme]-L-cysteine + N(6)-ubiquitinyl-[acceptor protein]-L-lysine.
  Evidence for the pathway: by similarity
Member: E3 ubiquitin-protein ligase RNF43, gene rnf43, UniProt P0DPR2, EC 2.3.2.27
  S-ubiquitinyl-[E2 ubiquitin-conjugating enzyme]-L-cysteine + [acceptor protein]-L-lysine = [E2 ubiquitin-conjugating enzyme]-L-cysteine + N(6)-ubiquitinyl-[acceptor protein]-L-lysine.
  Location: Cell membrane; Single-pass type I membrane protein. Endoplasmic reticulum membrane; Single-pass type I membrane protein. Nucleus envelope
  Evidence for the pathway: by similarity
Member: E3 ubiquitin-protein ligase RNFT1, gene rnft1, UniProt Q28GL3, EC 2.3.2.27
  S-ubiquitinyl-[E2 ubiquitin-conjugating enzyme]-L-cysteine + [acceptor protein]-L-lysine = [E2 ubiquitin-conjugating enzyme]-L-cysteine + N(6)-ubiquitinyl-[acceptor protein]-L-lysine.
  Location: Endoplasmic reticulum membrane; Multi-pass membrane protein
  Function: E3 ubiquitin-protein ligase that acts in the endoplasmic reticulum (ER)-associated degradation (ERAD) pathway, which targets misfolded proteins that accumulate in the endoplasmic reticulum (ER) for ubiquitination and subsequent proteasome-mediated degradation. Protects cells from ER stress-induced apoptosis.
  Evidence for the pathway: by similarity
Member: E3 ubiquitin-protein ligase SH3RF1, gene sh3rf1, UniProt Q28E95, EC 2.3.2.27
  S-ubiquitinyl-[E2 ubiquitin-conjugating enzyme]-L-cysteine + [acceptor protein]-L-lysine = [E2 ubiquitin-conjugating enzyme]-L-cysteine + N(6)-ubiquitinyl-[acceptor protein]-L-lysine.
  Location: Cytoplasm, perinuclear region. Cell projection, lamellipodium. Golgi apparatus, trans-Golgi network
Member: Speckle-type POZ protein, gene spop, UniProt Q6P8B3
  Location: Nucleus. Nucleus speckle
  Function: Component of a cullin-RING-based BCR (BTB-CUL3-RBX1) E3 ubiquitin-protein ligase complex that mediates the ubiquitination of target proteins, leading most often to their proteasomal degradation.
Member: SPRY domain-containing SOCS box protein 3, gene spsb3, UniProt Q28DT9
  Location: Nucleus
  Function: Substrate-recognition component of a cullin-5-RING E3 ubiquitin-protein ligase complex (ECS complex, also named CRL5 complex), which mediates the ubiquitination and subsequent proteasomal degradation of target proteins.
  Evidence for the pathway: by similarity
Member: E3 ubiquitin-protein ligase TM129, gene tmem129, UniProt Q0IJ33, EC 2.3.2.27
  S-ubiquitinyl-[E2 ubiquitin-conjugating enzyme]-L-cysteine + [acceptor protein]-L-lysine = [E2 ubiquitin-conjugating enzyme]-L-cysteine + N(6)-ubiquitinyl-[acceptor protein]-L-lysine.
  Location: Endoplasmic reticulum membrane; Multi-pass membrane protein
Member: BTB/POZ domain-containing adapter for CUL3-mediated RhoA degradation protein 2, gene tnfaip1, UniProt Q28DC9
  Location: Cytoplasm. Nucleus. Endosome
  Function: Substrate-specific adapter of a BCR (BTB-CUL3-RBX1) E3 ubiquitin-protein ligase complex involved in regulation of cytoskeleton structure. The BCR(TNFAIP1) E3 ubiquitin ligase complex mediates the ubiquitination of target proteins, leading to their degradation by the proteasome (By similarity).
Member: TNF receptor-associated factor 6, gene traf6, UniProt Q28DL4, EC 2.3.2.27
  S-ubiquitinyl-[E2 ubiquitin-conjugating enzyme]-L-cysteine + [acceptor protein]-L-lysine = [E2 ubiquitin-conjugating enzyme]-L-cysteine + N(6)-ubiquitinyl-[acceptor protein]-L-lysine.
  Location: Cytoplasm. Cytoplasm, cell cortex. Nucleus. Lipid droplet
  Evidence for the pathway: by similarity
Member: Tripartite motif containing 13, gene trim13, UniProt F6ZQ54
  Location: Endoplasmic reticulum membrane; Single-pass membrane protein
  Function: E3 ubiquitin ligase involved in the retrotranslocation and turnover of membrane and secretory proteins from the ER through a set of processes named ER-associated degradation (ERAD). This process acts on misfolded proteins as well as in the regulated degradation of correctly folded proteins (By similarity).
Member: E3 ubiquitin-protein ligase TRIM71, gene trim71, UniProt F6QEU4, EC 2.3.2.27
  S-ubiquitinyl-[E2 ubiquitin-conjugating enzyme]-L-cysteine + [acceptor protein]-L-lysine = [E2 ubiquitin-conjugating enzyme]-L-cysteine + N(6)-ubiquitinyl-[acceptor protein]-L-lysine.
  Location: Cytoplasm, P-body
  Function: E3 ubiquitin-protein ligase that cooperates with the microRNAs (miRNAs) machinery and promotes embryonic stem cells proliferation and maintenance. Binds to miRNAs and participates in post-transcriptional repression of transcripts. Required to maintain proliferation and prevent premature differentiation of neural progenitor cells during early neural development.
Member: Tripartite motif-containing protein 72, gene trim72, UniProt Q640S6, EC 2.3.2.27
  S-ubiquitinyl-[E2 ubiquitin-conjugating enzyme]-L-cysteine + [acceptor protein]-L-lysine = [E2 ubiquitin-conjugating enzyme]-L-cysteine + N(6)-ubiquitinyl-[acceptor protein]-L-lysine.
  Regulation: Specifically binds phosphatidylserine (By similarity). The binding to phospholipids enhances ubiquitination activity (By similarity).
  Location: Cell membrane, sarcolemma. Cytoplasmic vesicle membrane
  Evidence for the pathway: by similarity
Member: E3 ubiquitin-protein ligase TRIP12, gene trip12, UniProt B4F6W9, EC 2.3.2.26
  S-ubiquitinyl-[E2 ubiquitin-conjugating enzyme]-L-cysteine + [acceptor protein]-L-lysine = [E2 ubiquitin-conjugating enzyme]-L-cysteine + N(6)-ubiquitinyl-[acceptor protein]-L-lysine.
  Regulation: Preferentially modifies 'Lys-29' in the proximal ubiquitin in a 'Lys-48'-linked di-ubiquitin chain.
  Location: Nucleus, nucleoplasm
  Function: E3 ubiquitin-protein ligase involved in ubiquitin fusion degradation (UFD) pathway and regulation of DNA repair (By similarity). Part of the ubiquitin fusion degradation (UFD) pathway, a process that mediates ubiquitination of protein at their N-terminus, regardless of the presence of lysine residues in target proteins (By similarity). Acts as a key regulator of DNA damage response by acting as a suppressor of RNF168, an E3 ubiquitin-protein ligase that promotes accumulation of 'Lys-63'-linked histone H2A and H2AX at DNA damage sites, thereby acting as a guard against excessive spreading of ubiquitinated chromatin at damaged chromosomes (By similarity).
  Evidence for the pathway: by similarity
Member: Ubiquitin-associated domain-containing protein 1, gene ubac1, UniProt Q28DG7
  Location: Cytoplasm
  Function: Non-catalytic component of the KPC complex, a E3 ubiquitin-protein ligase complex that mediates polyubiquitination of target proteins, such as CDKN1B and NFKB1. Within the KPC complex, UBAC1 acts as an adapter that promotes the transfer of target proteins that have been polyubiquitinated by RNF123/KPC1 to the 26S proteasome.
  Evidence for the pathway: by similarity
Member: Ubiquitin-conjugating enzyme E2 S, gene ube2s, UniProt Q28F89, EC 2.3.2.23
  S-ubiquitinyl-[E1 ubiquitin-activating enzyme]-L-cysteine + [E2 ubiquitin-conjugating enzyme]-L-cysteine = [E1 ubiquitin-activating enzyme]-L-cysteine + S-ubiquitinyl-[E2 ubiquitin-conjugating enzyme]-L-cysteine.
  Function: Catalyzes the covalent attachment of ubiquitin to other proteins. Acts as an essential factor of the anaphase promoting complex/cyclosome (APC/C), a cell cycle-regulated ubiquitin ligase that controls progression through mitosis. Acts by specifically elongating 'Lys-11'-linked polyubiquitin chains initiated by the E2 enzyme ube2c/ubch10 on APC/C substrates, enhancing the degradation of APC/C substrates by the proteasome and promoting mitotic exit.
  Evidence for the pathway: by sequence model
Member: Ubiquitin-conjugating enzyme E2 W, gene ube2w, UniProt Q28FC1, EC 2.3.2.23, 2.3.2.25
  S-ubiquitinyl-[E1 ubiquitin-activating enzyme]-L-cysteine + [E2 ubiquitin-conjugating enzyme]-L-cysteine = [E1 ubiquitin-activating enzyme]-L-cysteine + S-ubiquitinyl-[E2 ubiquitin-conjugating enzyme]-L-cysteine.
  S-ubiquitinyl-[E1 ubiquitin-activating enzyme]-L-cysteine + [acceptor protein]-N-terminal-amino acid = [E1 ubiquitin-activating enzyme]-L-cysteine + N-terminal-ubiquitinyl-[acceptor protein].
  Location: Nucleus
  Function: Accepts ubiquitin from the E1 complex and catalyzes its covalent attachment to other proteins. Catalyzes monoubiquitination. Involved in degradation of misfolded chaperone substrate and DNA repair.
  Evidence for the pathway: by sequence model
Member: Ubiquitin-conjugating enzyme E2 Z, gene ube2z, UniProt Q66KB0, EC 2.3.2.23
  S-ubiquitinyl-[E1 ubiquitin-activating enzyme]-L-cysteine + [E2 ubiquitin-conjugating enzyme]-L-cysteine = [E1 ubiquitin-activating enzyme]-L-cysteine + S-ubiquitinyl-[E2 ubiquitin-conjugating enzyme]-L-cysteine.
  Location: Cytoplasm. Nucleus
  Evidence for the pathway: by sequence model
Member: Ubiquitin-protein ligase E3B, gene ube3b, UniProt Q08CZ0, EC 2.3.2.26
  S-ubiquitinyl-[E2 ubiquitin-conjugating enzyme]-L-cysteine + [acceptor protein]-L-lysine = [E2 ubiquitin-conjugating enzyme]-L-cysteine + N(6)-ubiquitinyl-[acceptor protein]-L-lysine.
  Location: Postsynaptic density
  Function: E3 ubiquitin-protein ligase which accepts ubiquitin from an E2 ubiquitin-conjugating enzyme in the form of a thioester and then directly transfers the ubiquitin to targeted substrates.
Member: E3 ubiquitin-protein ligase UHRF1, gene uhrf1, UniProt F6UA42, EC 2.3.2.27
  S-ubiquitinyl-[E2 ubiquitin-conjugating enzyme]-L-cysteine + [acceptor protein]-L-lysine = [E2 ubiquitin-conjugating enzyme]-L-cysteine + N(6)-ubiquitinyl-[acceptor protein]-L-lysine.
  Location: Nucleus. Chromosome
  Function: E3 ubiquitin-protein ligase that acts as a key epigenetic regulator by bridging DNA methylation and chromatin modification. Plays a key role in DNA methylation inheritance by promoting recruitment of DNMT1 to hemimethylated DNA and ensure faithful propagation of the DNA methylation patterns through DNA replication. Acts both as a histone reader and writer: specifically recognizes and binds (1) hemimethylated DNA at replication forks and (2) histone H3 trimethylated at 'Lys-9' and unmethylated at 'Arg-2' (H3K9me3 and H3R2me0, respectively), thereby activating its E3 ubiquitin-protein ligase activity. UHRF1 then mediates histone H3 'Lys-18' monoubiquitination (H3K18ub), a docking site for DNMT1, leading to DNMT1 recruitment and replication-coupled DNA methylation maintenance. Also mediates histone H3 'Lys-14' and 'Lys-23' ubiquitination (H3K14ub and H3K23ub) at lower level.
  Evidence for the pathway: by similarity
Member: WD repeat and SOCS box-containing protein 1, gene wsb1, UniProt Q6P1V3
  Function: Probable substrate-recognition component of a SCF-like ECS (Elongin-Cullin-SOCS-box protein) E3 ubiquitin-protein ligase complex which mediates the ubiquitination and subsequent proteasomal degradation of target proteins.
Member: E3 ubiquitin-protein ligase ZNRF1, gene znrf1, UniProt F7EP40, EC 2.3.2.27
  S-ubiquitinyl-[E2 ubiquitin-conjugating enzyme]-L-cysteine + [acceptor protein]-L-lysine = [E2 ubiquitin-conjugating enzyme]-L-cysteine + N(6)-ubiquitinyl-[acceptor protein]-L-lysine.
  Location: Endosome. Lysosome. Membrane; Peripheral membrane protein
Member: E3 ubiquitin-protein ligase ZNRF3, gene znrf3, UniProt Q08D68, EC 2.3.2.27
  S-ubiquitinyl-[E2 ubiquitin-conjugating enzyme]-L-cysteine + [acceptor protein]-L-lysine = [E2 ubiquitin-conjugating enzyme]-L-cysteine + N(6)-ubiquitinyl-[acceptor protein]-L-lysine.
  Location: Cell membrane; Single-pass type I membrane protein
